Relations of Homo sapiens LINC01301 in Comparative Toxicogenomics Database, through Pathway Commons

LINC01301 is affected by acrylamide [PMID 32763439].